The Klotho Auxiliary Protein (Klotho) Family (TC 8.A.49)
========================================================

Transporter Classification Database family. Class 8: Accessory Factors Involved in Transport; subclass 8.A: Auxiliary transport proteins.

The Klotho protein in mammals activates a number of transporters, but also affects aging and aging-related conditions such as neurodegeneration and muscle wasting. It is a large membrane-embeded protein with two TMSs, one N-terminal and one C-terminal. Its extracellular domain has β-glucuronidase activity with two domains of the BglB (Glyco_hydro_1) superfamily which comprise virtually all of the extracellular domain between the two TMSs, and these may play a role in enhancing or inhibiting various transport activities. It activates CreaT (SLC6A8) by stabilizing the carrier in the plasma membrane (Almilaji et al. 2014). The direct role of alphaKlotho and FGF23 in the maintenance of phosphate homeostasis is partly mediated by modulation of type II Na+-dependent phosphate co-transporters in target organs. αKlotho and FGF23 are principal phosphotropic hormones (Hu et al. 2018). Soluble αKlotho downregulates Orai1-mediated store-operated Ca2+ entry via PI3K-dependent signaling (Kim et al. 2021). Klotho inhibits H2O2-induced oxidative stress and apoptosis in periodontal ligament stem cells by regulating UCP2 (TC# 2.A.29.3.4) expression (Zhu et al. 2021).

Klotho also regulates diverse calcium and potassium ion channels as well as several carriers including the Na+-coupled excitatory amino acid transporters EAAT1, 2, 3 and 4 which are up-regulated (Warsi et al. 2015), the Na+-coupled phosphate cotransporters, NaPi-IIa and NaPi-IIb, and the Na+/K+-ATPase. All these cellular transport regulations contribute to the aging suppressor role of Klotho (Sopjani et al. 2014). Klotho expressed in the proximal tubules has a defined but limited role in renal phosphate handling in vivo (Ide et al. 2016). The expression of Ca2+ channels, including Orai3, but not Orai1, Orai2, TRPV5 and TRPV6 was reduced in KL-silenced as compared to control cells (Xuan and Hai 2018).

Klotho in humans is encoded by the hKL gene. This aging suppressor protein is predominantly expressed in the distal convoluted tubule of the kidney, parathyroid glands, and choroid plexus of the brain. The Klotho protein exists in both a full-length membrane form and a soluble secreted form. The extracellular domain can be enzymatically cleaved off and released into the systemic circulation where it functions as both a beta-glucuronidase and a hormone. Soluble Klotho (sKlotho) is present in biological fluids including blood, urine and cerebrospinal fluids. Klotho deficiency leads to multi-organ failure accompanied by early appearance of multiple age-related disorders and early death, whereas overexpression results in the opposite effects. Klotho regulates plasma membrane transport either indirectly through inhibiting calcitriol (1,25(OH)2D3) formation (or another mechanism), or by directly binding to and affecting transporter proteins. As noted above, these include ion channels, cellular carriers, and the Na+/K+-ATPase (Sopjani and Dërmaku-Sopjani 2016).

alpha-Klotho, a type 1 transmembrane protein, exhibits aging suppression function. The large amino-terminal extracellular domain of α-klotho is shed as soluble klotho (sKlotho) and functions as a circulating cardioprotective hormone as noted above. Diacylglycerol (DAG)-activated calcium-permeable TRPC6 channels play a critical role in stress-induced cardiac remodeling. DAG activates TRPC6 by acting directly on the channel to increase its activity and by stimulation of channel exocytosis. sKlotho protects the heart by inhibiting DAG stimulation of TRPC6 exocytosis. Using a compound that directly activates TRPC6 without affecting channel exocytosis, Xie et al. 2020 showed that sKlotho selectively blocks DAG stimulation of channel exocytosis, and that DAG stimulates exocytosis of TRPC6-containing vesicles pre-docked to the plasma membrane. Mnuc13 family proteins play roles in the proper assembly of SNARE proteins and priming the vesicle competent for fusion. DAG stimulates TRPC6 exocytosis by targeting to the C1 domain of Munc13-2 (Xie et al. 2020).